KRT20: pathway-derived functional interactions
Reactome functional interaction network. Organism: Homo sapiens.

- KRT20 is functionally linked, without direction, to [same complex, shared input] KRT1, KRT2, KRT3, KRT4, KRT5, KRT6A, KRT6B, KRT6C, KRT7, KRT71, KRT72, KRT73, KRT74, KRT75, KRT76, KRT77, KRT78, KRT79, KRT8, KRT80, KRT81, KRT82, KRT83, KRT84, KRT85, KRT86.